Pathway figure: Kynurenine metabolism on ischemic stroke
Paper: Tryptophan metabolism and ischemic stroke: An intricate balance. Chongjie Yao, et al. Neural Regen Res. 2026 Feb;21(2). PMC12220693, F3

Caption: Effects of kynurenine metabolism on ischemic stroke.This summary diagram illustrates the IS-promoting and IS-inhibiting effects of metabolites in the Kyn and 5-HT pathways. The products of the Kyn metabolic pathway exert their effects through inflammation, excitatory toxicity related to glutamate receptors, nicotinamide receptors, and oxidative stress. In the 5-HT metabolic pathway, the activity of the main rate-limiting enzyme TPH affects calcium-dependent kinases and CREB, which may play a role. 5-HT exerts a positive effect on IS by acting on the 5-HT receptors, and melatonin has a positive impact on IS from the perspective of regulating immune inflammation and oxidative stress. Created with BioRender.com. 3-HK: 3-Hydroxykynurenine; 5-HIAA: 5-hydroxyindoleacetic acid; 5-HT: 5-hydroxytryptamine; 5-HTP: 5-hydroxytryptamine precursor; AMPAR: α-amino-3-hydroxy-5-methyl-4-isoxazolpropanoic acid receptor; CREB: cyclic AMP-responsive element-binding protein; IS: ischemic stroke; KAT: kynurenine aminotransferases; KMO: kynurenine 3-monooxygenase; Kyn: kynurenine; KYNA: kynurenic acid; NMDAR: N-methyl-D-aspartate receptor; QA: quinolinic acid; ROS: reactive oxygen species; TPH: tryptophan hydroxylase; Trp: tryptophan
